EC 1.14.19.67: salutaridine synthase (BRENDA)
Synonyms: (R)-reticuline dehydrogenase, (R)-reticuline oxidase (C-C phenol-coupling), CYP719B1, dehydrogenase, (R)-reticuline, EC 1.1.3.35, EC 1.14.21.4, PsSAS, SalSyn, salutaridine synthase
BRENDA pathways: morphine biosynthesis
KEGG pathways: Biosynthesis of secondary metabolites; Isoquinoline alkaloid biosynthesis
MetaCyc pathways: morphine biosynthesis

Protein:
- Papaver somniferum, Bos taurus, Mus musculus, Ovis aries, Rattus norvegicus, Sus scrofa [Gerardy R.; Zenk 1993, Amann 1995]
- very low activity; Homo sapiens [Amann 1995]
- CYP719B1 (B1NF18); Papaver somniferum [Gesell 2009, Wijekoon 2012, Onoyovwe 2013, Fossati 2015]

Reaction and mechanism:
- (R)-reticuline + [reduced NADPH-hemoprotein reductase] + O2 = salutaridine + [oxidized NADPH-hemoprotein reductase] + 2 H2O (regioselective and stereoselective para-ortho oxidative coupling); Papaver somniferum [Gerardy R.; Zenk 1993]

Natural substrates and products:
- (R)-reticuline + [reduced NADPH-hemoprotein reductase] + O2 -> salutaridine + [oxidized NADPH-hemoprotein reductase] + H2O; Papaver somniferum [Gesell 2009, Wijekoon 2012, Onoyovwe 2013]
- (R)-reticuline + [reduced NADPH-hemoprotein reductase] + O2 -> salutaridine + [oxidized NADPH-hemoprotein reductase] + H2O (critical step in morphine biosynthesis); Sus scrofa [Amann 1995]
- (R)-reticuline + [reduced NADPH-hemoprotein reductase] + O2 -> salutaridine + [oxidized NADPH-hemoprotein reductase] + H2O (formation of salutaridine, a key intermediate in morphine biosynthesis); Papaver somniferum [Gerardy R.; Zenk 1993]

Substrates and products:
- (R)-norreticuline + [reduced NADPH-hemoprotein reductase] + O2 -> norsalutaridine + [oxidized NADPH-hemoprotein reductase] + H2O; Papaver somniferum [Gesell 2009, Wijekoon 2012]
- (R)-reticuline + [reduced NADPH-hemoprotein reductase] + O2 -> salutaridine + [oxidized NADPH-hemoprotein reductase] + 2 H2O; Papaver somniferum [Fossati 2015]
- (R)-reticuline + [reduced NADPH-hemoprotein reductase] + O2 -> salutaridine + [oxidized NADPH-hemoprotein reductase] + H2O (highly regioselective and stereoselective enzyme); Sus scrofa [Amann 1995]
- (R)-reticuline + [reduced NADPH-hemoprotein reductase] + O2 -> salutaridine + [oxidized NADPH-hemoprotein reductase] + H2O (strictly dependent on NADPH as reducing cofactor and on (R)-configurated reticuline); Papaver somniferum [Gerardy R.; Zenk 1993]
- (R/S)-orientaline + [reduced NADPH-hemoprotein reductase] + O2 -> ?; Sus scrofa [Amann 1995]

Cofactors:
- cytochrome P450; Mus musculus, Homo sapiens, Rattus norvegicus, Bos taurus, Ovis aries, Papaver somniferum [Amann 1995, Gesell 2009]
- cytochrome P450 (20 nmol cytochrome P450 per mg of enzyme); Sus scrofa [Amann 1995]
- cytochrome P450 (enzyme contains cytochrome P450); Papaver somniferum, Sus scrofa [Gerardy R.; Zenk 1993, Amann 1995]
- N5-Dinitrophenyl-D-ornithine methyl ester; Bos taurus [Amann 1995]

Inhibitors (-):
- Ancymidole; Papaver somniferum [Gerardy R.; Zenk 1993]
- CO (in darkness but not in light); Papaver somniferum [Gerardy R.; Zenk 1993]
- Prochloraz; Papaver somniferum [Gerardy R.; Zenk 1993]

KM:
- 0.003 mM for (R)-reticuline; Sus scrofa [Amann 1995]
- 0.0062 mM for (R)-reticuline; Papaver somniferum [Gesell 2009]
- 0.017 mM for (R)-reticuline; Papaver somniferum [Gerardy R.; Zenk 1993]
- 0.15 mM for [reduced NADPH-hemoprotein reductase]; Papaver somniferum [Gerardy R.; Zenk 1993]

kcat:
- 0.027 s-1 for (R)-reticuline; Papaver somniferum [Gesell 2009]

Function:
- malfunction (enzyme silencing causes a profound increase in the absolute accumulation of reticuline at the expense of downstream products, especially morphine); Papaver somniferum [Wijekoon 2012]

Localisation:
- lysosome; Sus scrofa [Amann 1995]
- microsome; Mus musculus, Homo sapiens, Rattus norvegicus, Sus scrofa, Bos taurus, Ovis aries [Amann 1995]
- microsome (membrane-bound); Papaver somniferum [Gerardy R.; Zenk 1993]
- mitochondrion; Papaver somniferum, Mus musculus [Gerardy R.; Zenk 1993, Amann 1995]
- mitochondrion (light mitochondrial fraction); Sus scrofa [Amann 1995]

Source tissue:
- no enzyme activity in latex; Papaver somniferum [Gerardy R.; Zenk 1993]
- not detected in the latex subproteome; Papaver somniferum [Onoyovwe 2013]
- carpel (most abundant in carpel); Papaver somniferum [Onoyovwe 2013]
- cell suspension culture (thebaine-producing); Papaver somniferum [Gerardy R.; Zenk 1993]
- leaf; Papaver somniferum [Onoyovwe 2013]
- liver; Sus scrofa [Amann 1995]
- plant capsule; Papaver somniferum [Gerardy R.; Zenk 1993]
- root; Papaver somniferum [Gerardy R.; Zenk 1993, Onoyovwe 2013]
- shoot; Papaver somniferum [Gerardy R.; Zenk 1993]
- stem (most abundant in stem); Papaver somniferum [Onoyovwe 2013]

Subunits:
- x * 50000, SDS-PAGE; Sus scrofa [Amann 1995]
- x * 56000, SDS-PAGE; Papaver somniferum [Onoyovwe 2013]

Molecular weight:
- 50000 Da (determined by SDS-PAGE); Papaver somniferum [Gesell 2009]
- 50000 Da (x * 50000, SDS-PAGE); Sus scrofa [Amann 1995]
- 56000 Da (x * 56000, SDS-PAGE); Papaver somniferum [Onoyovwe 2013]

pH optimum:
- 6.5 (activity assay); Papaver somniferum [Gesell 2009]
- 7.5; Papaver somniferum [Gerardy R.; Zenk 1993]
- 8 (assay for kinetic analysis); Papaver somniferum [Gesell 2009]

pH range:
- 6.5-8.5 (about 50% of maximal activity at pH 6.5 and pH 8.5); Papaver somniferum [Gerardy R.; Zenk 1993]

Temperature optimum:
- 20-25 °C; Papaver somniferum [Gerardy R.; Zenk 1993]
- 30 °C (assay for kinetic analysis); Papaver somniferum [Gesell 2009]
- 37 °C (activity assay); Papaver somniferum [Gesell 2009]

Temperature range:
- 10-30 °C (10°C: about 30% of maximal activity, 30°C: about 65% of maximal activity); Papaver somniferum [Gerardy R.; Zenk 1993]

Storage:
- -20°C, microsome-bound enzyme, freezing causes a total loss of activity; Papaver somniferum [Gerardy R.; Zenk 1993]
- -70°C, microsome-bound enzyme, 20% loss of activity after 1 month; Papaver somniferum [Gerardy R.; Zenk 1993]
- 22°C, microsome-bound enzyme, half-life: 2 h; Papaver somniferum [Gerardy R.; Zenk 1993]
- in ice water, microsome-bound enzyme, half-life: 20 h; Papaver somniferum [Gerardy R.; Zenk 1993]

Cloning:
- full-length CYP719B1 cDNA is generated by amplification out of bacterial vector pCR2.1 and inserted into baculovirus transfer vector pVL1392; Papaver somniferum [Gesell 2009]
- salutaridine synthase (PsSAS), salutaridine reductase (PsSAR) and salutaridinol acetyltransferase (PsSAT) are functionally coexpressed in Saccharomyces cerevisiae and optimization of the pH conditions allowed for productive spontaneous rearrangement of salutaridinol-7-O-acetate and synthesis of thebaine from (R)-reticuline. A 7-gene pathway for the production of codeine and morphine from (R)-reticuline is reconstituted. Yeast cell feeding assays using (R)-reticuline, salutaridine or codeine as substrates show that all enzymes are functionally coexpressed in yeast and that activity of salutaridine reductase and codeine-O-demethylase likely limit flux to morphine synthesis. The results of this study describe a significant advance for the synthesis of morphinans in Saccharomyces cerevisiae and pave the way for their complete synthesis in recombinant microbes; Papaver somniferum [Fossati 2015]

Purification:
- microsomes from insect cells are prepared; Papaver somniferum [Gesell 2009]

Names used:
- CYP719B1; Papaver somniferum [Gesell 2009, Fossati 2015]
- PsSAS; Papaver somniferum [Fossati 2015]
- SalSyn; Papaver somniferum [Wijekoon 2012, Onoyovwe 2013]
- salutaridine synthase; Papaver somniferum [Gesell 2009]

References:
[Gerardy R.; Zenk 1993] Gerardy R.; Zenk, M.H. Formation of salutaridine from (R)-reticuline by a membrane-bound cytochrome P-450 enzyme from Papaver somniferum (1993), Phytochemistry, 32, 79-86.
[Amann 1995] Amann, T.; Roos, P.H.; Huh, H.; Zenk, M.H. Purification and characterization of a cytochrome p450 enzyme from pig liver, catalyzing the phenol oxidative coupling of (R)-reticuline to salutaridine, the critical step in morphine biosynthesis (1995), Heterocycles, 1, 425-440.
[Gesell 2009] Gesell, A.; Rolf, M.; Ziegler, J.; Diaz Chavez, M.L.; Huang, F.C.; Kutchan, T.M. CYP719B1 is salutaridine synthase, the C-C phenol-coupling enzyme of morphine biosynthesis in opium poppy (2009), J. Biol. Chem., 284, 24432-24442.
[Wijekoon 2012] Wijekoon, C.P.; Facchini, P.J. Systematic knockdown of morphine pathway enzymes in opium poppy using virus-induced gene silencing (2012), Plant J., 69, 1052-1063.
[Onoyovwe 2013] Onoyovwe, A.; Hagel, J.M.; Chen, X.; Khan, M.F.; Schriemer, D.C.; Facchini, P.J. Morphine biosynthesis in opium poppy involves two cell types: sieve elements and laticifers (2013), Plant Cell, 25, 4110-4122.
[Fossati 2015] Fossati, E.; Narcross, L.; Ekins, A.; Falgueyret, J.P.; Martin, V.J. Synthesis of morphinan alkaloids in Saccharomyces cerevisiae (2015), PLoS ONE, 10, e0124459 .